alpha-amyrin
Rattus norvegicus, Comparative Toxicogenomics Database, MeSH C000654244

Effects on cell and tissue processes:
- [alpha-amyrin co-treated with beta-amyrin] inhibits the reaction [Capsaicin results in increased behavioral response to chemical pain], in Face, Vibrissae (PMID 18164607)
- [alpha-amyrin co-treated with beta-amyrin] inhibits the reaction [Formaldehyde results in increased behavioral response to formalin induced pain], in Face, Vibrissae (PMID 18164607)
